# streptogrisin A
KEGG ortholog K18544
Symbol: sprA
EC: 3.4.21.80

## Functional classification
- KEGG Orthology (KO) > Brite Hierarchies > Protein families: metabolism > Peptidases and inhibitors
- Enzymes > 3. Hydrolases > 3.4  Acting on peptide bonds (peptidases) > 3.4.21  Serine endopeptidases > 3.4.21.80  streptogrisin A
- Peptidases and inhibitors > Serine peptidases > Family S1: chymotrypsin family

## References
- Henderson G et al. Characterization and structure of genes for proteases A and B from Streptomyces griseus. J Bacteriol 169:3778-84 (1987) PMID:3112129
